Relations of Homo sapiens STRA8 in Comparative Toxicogenomics Database, through Pathway Commons
Gene-to-gene relations here were derived automatically, often by joining two papers through a shared chemical. They need not mean that one gene acts on the other.

STRA8 has its state changed by CXCL8 [PMID 25435355, 28238931]; HSPA1A [PMID 25435355, 31730894].
STRA8 is affected by aflatoxin B1 [PMID 27153756]; all-trans-retinoic acid [PMID 16461896, 16574651, 16604517, 17303670, 18425777, 21674038 and 2 more]; benzo[a]pyrene [PMID 25435355, 27901495]; benzo[e]pyrene [PMID 30157460]; methapyrilene [PMID 30157460].